Organism: Saccharomyces cerevisiae S288C
Source: YHTP2008, clusters from affinity purification and mass spectrometry

Subunits:
- KEL2
- SSE2
- YPS7

Related known complex: Kel1p/Kel2p complex

Complex: High-throughput cluster 172